Pathway figure: Clonal evolution of plasma cell dyscrasias
Paper: Understanding DNA Damage Response and DNA Repair in Multiple Myeloma. Cole Petrilla, et al. Cancers (Basel). 2023 Aug;15(16). PMC10453069, F1
Text mining of the figure suggests these Homo sapiens genes: MYC, ATM, TP53, BRAF, KRAS

Caption: Clonal evolution of plasma cell dyscrasias. (a) A mature post-germinal B cell or plasma cell normally produces specific antibodies to aid in immune responses. (b) In some individuals, low levels of abnormal post-germinal B cells/plasma cells become clonally expanded (grey cells), producing a specific monoclonal-protein. This stage is called gammopathy of undetermined significance (MGUS) and is a premalignant condition. (c) Smoldering multiple myeloma (SMM) is the progression of MGUS, with higher numbers of abnormal clonal plasma cells. SMM is still a premalignant condition. (d) Multiple myeloma is the overt malignant condition, with higher percentages of abnormal clonal plasma cells leading to organ damage (anemia, kidney injury, bone lesions, or hypercalcemia). While some genetic changes are considered primary events also present in MGUS and SMM stages, secondary events, such as MYC rearrangements, alterations/mutations in DNA damage response or DNA repair genes, or mutations in the mitogen-activated protein kinase (MAPK) pathway genes are associated with progression to MM
